Hepatocyte Junctional Disassembly and BFT-Induced Cholestasis
The “Direct Structural Disruption” Hypothesis: Bacteroides fragilis Toxin as a Potentiating Cofactor in MASH Pathogenesis. Ju-Eun Hong, et al. Toxins (Basel). 2026 May;18(5). PMC13211574, F2

Hepatocyte Junctional Disassembly and BFT-Induced Cholestasis. (A) Known Physiology (Healthy Hepatocytes): Intact E-cadherin-based adherens junctions maintain strict apico-basal polarity, an essential prerequisite for bile canaliculi formation and directional bile secretion. (B) Proposed BFT-Mediated Pathogenic Cascade: The enzymatic cleavage of the E-cadherin ectodomain by systemic BFT is hypothesized to destabilize hepatocyte polarity, triggering a compounding cascade: (1) Cholestasis: Structural collapse of the bile canalicular network causes localized flow obstruction and the extravasation of lipotoxic bile acids. (2) Ballooning: Combined chemical stress and acute cytoskeletal failure drive the osmotic swelling of hepatocytes. (3) ER Stress and Anoikis: Loss of structural anchorage induces anoikis, while accumulating cleaved E-cadherin fragments may hyperactivate the PERK-CHOP stress pathway, accelerating cell death
